Pathway: glycogen biosynthesis
Organism: Francisella philomiragia subsp. philomiragia (strain ATCC 25017 / CCUG 19701 / FSC 153 / O#319-036)

Class: Glycan biosynthesis

Member: Glycogen synthase, gene glgA (Fphi_0325), UniProt B0TZI2, EC 2.4.1.21
  [(1->4)-alpha-D-glucosyl](n) + ADP-alpha-D-glucose = [(1->4)-alpha-D-glucosyl](n+1) + ADP + H(+) [RHEA:18189]
  Evidence for the pathway: by sequence model
Member: 1,4-alpha-glucan branching enzyme GlgB, gene glgB (Fphi_0328), UniProt B0TZI5, EC 2.4.1.18
  Transfers a segment of a (1->4)-alpha-D-glucan chain to a primary hydroxy group in a similar glucan chain.
  Function: Catalyzes the formation of the alpha-1,6-glucosidic linkages in glycogen by scission of a 1,4-alpha-linked oligosaccharide from growing alpha-1,4-glucan chains and the subsequent attachment of the oligosaccharide to the alpha-1,6 position.
  Evidence for the pathway: by sequence model
Member: Glucose-1-phosphate adenylyltransferase, gene glgC (Fphi_0326), UniProt B0TZI3, EC 2.7.7.27
  alpha-D-glucose 1-phosphate + ATP + H(+) = ADP-alpha-D-glucose + diphosphate [RHEA:12120]
  Function: Involved in the biosynthesis of ADP-glucose, a building block required for the elongation reactions to produce glycogen. Catalyzes the reaction between ATP and alpha-D-glucose 1-phosphate (G1P) to produce pyrophosphate and ADP-Glc.
  Evidence for the pathway: by sequence model
